Reaction catalysed:
- (7R)-7-(5-carboxy-5-oxopentanamido)deacetylcephalosporanate + D-glutamate = cephalosporin C + 2-oxoglutarate
Rhea reactions: (7R)-7-(5-carboxy-5-oxopentanamido)deacetylcephalosporanate + D-glutamate = cephalosporin C + 2-oxoglutarate (RHEA:14553)

This is EC 2.6.1.74, cephalosporin-C transaminase.
Other names: cephalosporin C aminotransferase
Class: Transferases (EC 2.-.-.-) > Transferring nitrogenous groups (EC 2.6.-.-) > Transaminases (EC 2.6.1.-)
Comments:
- A number of D-amino acids, including D-alanine, D-aspartate and D-methionine can also act as amino-group donors.
- Although this enzyme acts on several free D-amino acids, it differs from EC 2.6.1.21 in that it can use cephalosporin C as an amino donor.
